Reaction: 2-(2-methylsulfanyl)ethylmalate (MNXM3441) = 3-(2-methylsulfanyl)ethylmalate (MNXM5502)
Mass and charge balanced.
Compounds:
- 2-(2-methylsulfanyl)ethylmalate (MNXM3441; chebi:58816), C7H10O5S, charge -2, SMILES CSCCC(O)(CC(=O)[O-])C(=O)[O-]
- 3-(2-methylsulfanyl)ethylmalate (MNXM5502; chebi:133497), C7H10O5S, charge -2, SMILES CSCCC(C(=O)[O-])C(O)C(=O)[O-]

The same reaction in each source database:
- KEGG: 2-(2'-Methylthio)ethylmalic acid <=> 3-(2'-Methylthio)ethylmalic acid
- MetaCyc: 2-[(2'-methylsulfanyl)ethyl]malate => 3-[(2'-methylsulfanyl)ethyl]malate
- Rhea: 2-(2-methylsulfanyl)ethylmalate = 3-(2-methylsulfanyl)ethylmalate
- ModelSEED: 2-(2'-Methylthio)ethylmalate = 3-(2'-Methylthio)ethylmalate

Names: 2-(2'-methylthio)ethylmalate hydroxymutase; R08620; 2-(omega-methylthio)alkylmalate dehydratase
EC numbers: 4.2.1.170 (2-(omega-methylthio)alkylmalate dehydratase); 5.4.4.-
Source identifiers: KEGG R08620, MetaCyc RXN-2203, Rhea 50640, ModelSEED rxn13975
MetaNetX MNXR112140
